MNXR163697: ATP:Cob(II)yrinate diamide Cobeta-adenosyltransferase

Reaction: 2 triphosphate (MNXM332) + [Oxidized NADPH---hemoprotein reductase] (MNXM729103) + 2 adenosylcob(III)yrinate a,c-diamide (MNXM735498) = 2 ATP (MNXM3) + [Reduced NADPH---hemoprotein reductase] (MNXM728239) + 2 Cob(II)yrinate diamide (MNXM741311)
Not balanced or not checked.
Compounds:
- triphosphate (MNXM332; chebi:18036), O10P3, charge -5, SMILES O=P([O-])([O-])OP(=O)([O-])OP(=O)([O-])[O-]
- [Oxidized NADPH---hemoprotein reductase] (MNXM729103; keggC:C03161)
- adenosylcob(III)yrinate a,c-diamide (MNXM735498; chebi:58503), C55H68CoN11O15, charge -4, SMILES C/C1=C2/N([Co+]C[C@H]3O[C@@H](N4C=NC5=C4N=CN=C5N)[C@H](O)[C@@H]3O)[C@H]([C@H](CC(=O)[O-])[C@@]2(C)CCC(=O)[O-])[C@]2(C)N=C(/C(C)=C3\N=C(/C=C4\N=C1[C@@H](CCC(=O)[O-])C4(C)C)[C@@H](CCC(=O)[O-])[C@]3(C)CC(N)=O)[C@@H](CCC(=O)[O-])[C@]2(C)CC(N)=O
- ATP (MNXM3; chebi:30616), C10H12N5O13P3, charge -4, SMILES NC1=NC=NC2=C1N=CN2[C@@H]1O[C@H](COP(=O)([O-])OP(=O)([O-])OP(=O)([O-])[O-])[C@@H](O)[C@H]1O
- [Reduced NADPH---hemoprotein reductase] (MNXM728239; keggC:C03024)
- Cob(II)yrinate diamide (MNXM741311; seedM:cpd03914), C45H55CoN6O12, charge -5, SMILES CC1=C2N3C(=C(CCC(=O)[O-])[C@]2(C)CC(N)=O)C=C2[N+]4=C(C(C)=C5N6[C@H]([C@H](CC(=O)[O-])[C@@]5(C)CCC(=O)[O-])[C@]5(C)[N+](=C1[C@@H](CCC(=O)[O-])[C@]5(C)CC(N)=O)[Co-2]364)[C@@H](CCC(=O)[O-])C2(C)C
EC numbers: 2.5.1.17 (corrinoid adenosyltransferase)

The same reaction in each source database:
- KEGG R12184 (ATP:Cob(II)yrinate diamide Cobeta-adenosyltransferase): 2 ATP + 2 Cob(II)yrinate a,c diamide + [Reduced NADPH---hemoprotein reductase] <=> 2 Triphosphate + 2 Adenosyl cobyrinate a,c diamide + [Oxidized NADPH---hemoprotein reductase]
